hymeglusin
Homo sapiens, Comparative Toxicogenomics Database, MeSH C000722905

Effects on cell and tissue processes:
- [sodium arsenite affects lipid metabolic process] which results in decreased abundance of hymeglusin, in Hep G2 Cells (PMID 38734222)
